EC 1.14.14.193: taxol side chain-2'-hydroxylase

Reaction catalysed:
- 3'-N-debenzoyl-2'-deoxytaxol + reduced [NADPH--hemoprotein reductase] + O2 = 3'-N-debenzoyltaxol + oxidized [NADPH--hemoprotein reductase] + H2O + H(+)
Other names: CYP73A171
Comments:
- A cytochrome P450 (heme thiolate) enzyme isolated from the plant Taxus x media.
- The penultimate step in paclitaxel (taxol) biosynthesis.
Class: Oxidoreductases (EC 1.-.-.-) > Acting on paired donors, with incorporation or reduction of molecular oxygen. The oxygen incorporated need not be derived from O2 (EC 1.14.-.-) > With reduced flavin or flavoprotein as one donor, and incorporation of one atom of oxygen (EC 1.14.14.-)
Rhea reactions: 3'-N-debenzoyl-2'-deoxytaxol + reduced [NADPH--hemoprotein reductase] + O2 = 3'-N-debenzoyltaxol + oxidized [NADPH--hemoprotein reductase] + H2O + H(+) (RHEA:42492)
Cofactors recorded on its proteins: heme (1)
Pathways recorded on its proteins:
- Alkaloid biosynthesis; taxol biosynthesis (1)

Swiss-Prot proteins (1 in 1 organisms):
- Taxus chinensis (Chinese yew) (Taxus wallichiana var. chinensis): T2'aOH (A0AA38FKT3)
